Serine 207 phosphorylated lysyl-tRNA synthetase predicts disease-free survival of non-small-cell lung carcinoma
Serine 207 phosphorylated lysyl-tRNA synthetase predicts disease-free survival of non-small-cell lung carcinoma. Suliman Boulos, et al. Oncotarget. 2017 Sep 12;8(39):65186-65198. PMC5630322, F7

Following EGFR activation upon EGF binding, ERK is phosphorylated and activated. This results in the specific phosphorylation of LysRS at position Serine 207, its release from the MSC and translocation to the nucleus.

Possible Homo sapiens genes, matched automatically to the figure's text: EGF, EGFR, MSC
